References for The Huntington-interacting Protein 14 (HIP14) Family (TC 8.A.114)

and Quamme GA. (2010). Molecular identification of ancient and modern mammalian magnesium transporters. Am J Physiol Cell Physiol. 298(3):C407-29.
Ducker, C.E., E.M. Stettler, K.J. French, J.J. Upson, and C.D. Smith. (2004). Huntingtin interacting protein 14 is an oncogenic human protein: palmitoyl acyltransferase. Oncogene 23: 9230-9237.
Goytain, A., R.M. Hines, and G.A. Quamme. (2008). Huntingtin-interacting proteins, HIP14 and HIP14L, mediate dual functions, palmitoyl acyltransferase and Mg2+ transport. J. Biol. Chem. 283: 33365-33374.
Hines, R.M., R. Kang, A. Goytain, and G.A. Quamme. (2010). Golgi-specific DHHC zinc finger protein GODZ mediates membrane Ca2+ transport. J. Biol. Chem. 285: 4621-4628.
Martín, J.F. and P. Liras. (2024). Targeting of Specialized Metabolites Biosynthetic Enzymes to Membranes and Vesicles by Posttranslational Palmitoylation: A Mechanism of Non-Conventional Traffic and Secretion of Fungal Metabolites. Int J Mol Sci 25:.
McMichael, T.M., L. Zhang, M. Chemudupati, J.C. Hach, A.D. Kenney, H.C. Hang, and J.S. Yount. (2017). The palmitoyltransferase ZDHHC20 enhances interferon-induced transmembrane protein 3 (IFITM3) palmitoylation and antiviral activity. J. Biol. Chem. 292: 21517-21526.
Ohyama, T., P. Verstreken, C.V. Ly, T. Rosenmund, A. Rajan, A.C. Tien, C. Haueter, K.L. Schulze, and H.J. Bellen. (2007). Huntingtin-interacting protein 14, a palmitoyl transferase required for exocytosis and targeting of CSP to synaptic vesicles. J. Cell Biol. 179: 1481-1496.
Rana, M.S., C.J. Lee, and A. Banerjee. (2018). The molecular mechanism of DHHC protein acyltransferases. Biochem Soc Trans. [Epub: Ahead of Print]
Rana, M.S., P. Kumar, C.J. Lee, R. Verardi, K.R. Rajashankar, and A. Banerjee. (2018). Fatty acyl recognition and transfer by an integral membrane -acyltransferase. Science 359:.
Runkle, K.B., A. Kharbanda, E. Stypulkowski, X.J. Cao, W. Wang, B.A. Garcia, and E.S. Witze. (2016). Inhibition of DHHC20-Mediated EGFR Palmitoylation Creates a Dependence on EGFR Signaling. Mol. Cell 62: 385-396.
Schäffers, O.J.M., J.G.J. Hoenderop, R.J.M. Bindels, and J.H.F. de Baaij. (2018). The rise and fall of novel renal magnesium transporters. Am. J. Physiol. Renal Physiol 314: F1027-F1033.
Stowers, R.S. and E.Y. Isacoff. (2007). Drosophila huntingtin-interacting protein 14 is a presynaptic protein required for photoreceptor synaptic transmission and expression of the palmitoylated proteins synaptosome-associated protein 25 and cysteine string protein. J. Neurosci. 27: 12874-12883.
Swarthout, J.T., S. Lobo, L. Farh, M.R. Croke, W.K. Greentree, R.J. Deschenes, and M.E. Linder. (2005). DHHC9 and GCP16 constitute a human protein fatty acyltransferase with specificity for H- and N-Ras. J. Biol. Chem. 280: 31141-31148.
Yanai, A., K. Huang, R. Kang, R.R. Singaraja, P. Arstikaitis, L. Gan, P.C. Orban, A. Mullard, C.M. Cowan, L.A. Raymond, R.C. Drisdel, W.N. Green, B. Ravikumar, D.C. Rubinsztein, A. El-Husseini, and M.R. Hayden. (2006). Palmitoylation of huntingtin by HIP14 is essential for its trafficking and function. Nat Neurosci 9: 824-831.